(1R,4S)-1-Hydroxy-2-oxolimonene (cpd20343) in ModelSEED biochemistry

formula C10H16O2, charge 0, mass 168.0; SMILES C=C(C)[C@H]1CC[C@@](C)(O)C(=O)C1; InChIKey JEQLRDRDFLXSHY-WCBMZHEXSA-N

Synonyms: (1R,4S)-1-hydroxy-p-menth-8-en-2-one; (1R,4S)-1-hydroxylimonen-2-one; (1R,4S)-1-hydroxymenth-8-en-2-one; (1S,4R)-1-hydroxymenth-8-en-2-one; (2R,5S)-2-hydroxy-2-methyl-5-(prop-1-en-2-yl)cyclohexanone; (2R,5S)-2-hydroxy-5-isopropenyl-2-methylcyclohexanone

KEGG C19083; MetaCyc CPD-10058; ChEBI 50245

Formed in:
- NAD + Limonene-1,2-diol <=> NADH + H+ + (1R,4S)-1-Hydroxy-2-oxolimonene (rxn15867, EC 1.1.1.297)
- NAD + (1R,2R,4S)-Limonene-1,2-diol <=> NADH + H+ + (1R,4S)-1-Hydroxy-2-oxolimonene (rxn16225, EC 1.1.1.297)
- 2,6-dichloroindophenol + (1R,2R,4S)-Limonene-1,2-diol => Reduced 2,6-Dichlorophenolindophenol + (1R,4S)-1-Hydroxy-2-oxolimonene (rxn25553)
- (1R,2R,4S)-Limonene-1,2-diol + a mycofactocinone <=> (1R,4S)-1-Hydroxy-2-oxolimonene + a mycofactocinol (rxn58242)
Consumed in:
- NADPH + O2 + H+ + (1R,4S)-1-Hydroxy-2-oxolimonene => H2O + NADP + (4S)-7-Hydroxy-4-isopropenyl-7-methyl-2-oxo-oxepanone (rxn16227, EC 1.14.13.105)
- NADPH + O2 + (1R,4S)-1-Hydroxy-2-oxolimonene => H2O + NADP + (3S)-3-Isopropenyl-6-oxoheptanoate (rxn43615)
- NADPH + O2 + H+ + (1R,4S)-1-Hydroxy-2-oxolimonene => H2O + NADP + (4S,7S)-7-hydroxy-4-isopropenyl-7-methyloxepan-2-one (rxn53495)